Organism: Homo sapiens
Source: miRTarBase
Content: experimentally tested microRNA to target interactions; genes are those of the organism named

Weak evidence from HITS-CLIP, PMID 19536157 (10):
- ARL6IP4 (ARF like GTPase 6 interacting protein 4)
- EED (embryonic ectoderm development)
- KLHL26 (kelch like family member 26)
- LYRM7 (LYR motif containing 7)
- NDUFV3 (NADH:ubiquinone oxidoreductase subunit V3)
- NOA1 (nitric oxide associated 1)
- PYGO2 (pygopus family PHD finger 2)
- RAC3 (Rac family small GTPase 3)
- RNF19B (ring finger protein 19B)
- VKORC1 (vitamin K epoxide reductase complex subunit 1)

Weak evidence from HITS-CLIP, PMID 21572407 (4):
ANKRD36, GPR155, RNF216, THAP6

Weak evidence from HITS-CLIP, PMID 23313552 (8):
CEMIP2, DCAF7, HEATR5A, LARS1, LDLR, PLAGL2, TOPBP1, TRAT1

Weak evidence from HITS-CLIP, PMID 23824327 (30):
- ANAPC7 (anaphase promoting complex subunit 7)
- ATP1A2 (ATPase Na+/K+ transporting subunit alpha 2)
- BSN (bassoon presynaptic cytomatrix protein)
- C2orf68 (chromosome 2 open reading frame 68)
- C8orf44-SGK3 (C8orf44-SGK3 readthrough)
- DNPEP (aspartyl aminopeptidase)
- ELP2 (elongator acetyltransferase complex subunit 2)
- ERVMER34-1 (endogenous retrovirus group MER34 member 1, envelope)
- EXOG (exo/endonuclease G)
- GBP6 (guanylate binding protein family member 6)
- GCLM (glutamate-cysteine ligase modifier subunit)
- HSPE1-MOB4 (HSPE1-MOB4 readthrough)
- KLF2 (KLF transcription factor 2)
- MOB4 (MOB family member 4, phocein)
- NME6 (NME/NM23 nucleoside diphosphate kinase 6)
- NUBPL (NUBP iron-sulfur cluster assembly factor, mitochondrial)
- PAN2 (poly(A) specific ribonuclease subunit PAN2)
- PBOV1 (prostate and breast cancer overexpressed 1)
- PNPT1 (polyribonucleotide nucleotidyltransferase 1)
- RACGAP1 (Rac GTPase activating protein 1)
- RASGRP3 (RAS guanyl releasing protein 3)
- SCIMP (SLP adaptor and CSK interacting membrane protein)
- SGK3 (serum/glucocorticoid regulated kinase family member 3)
- SS18L1 (SS18L1 subunit of BAF chromatin remodeling complex)
- ST6GALNAC1 (ST6 N-acetylgalactosaminide alpha-2,6-sialyltransferase 1)
- STK40 (serine/threonine kinase 40)
- TIMM10 (translocase of inner mitochondrial membrane 10)
- YY1 (YY1 transcription factor)
- ZNF557 (zinc finger protein 557)
- ZNF799 (zinc finger protein 799)

Weak evidence from HITS-CLIP, PMID 27418678 (3):
- TMEM120B (transmembrane protein 120B)
- TTLL12 (tubulin tyrosine ligase like 12)
- MGAT5 (alpha-1,6-mannosylglycoprotein 6-beta-N-acetylglucosaminyltransferase)

Weak evidence from HITS-CLIP, PMID 28735896 (1):
- ANXA6 (annexin A6)

Weak evidence from PAR-CLIP, PMID 20371350 (5):
- PRPS1L1 (phosphoribosyl pyrophosphate synthetase 1 like 1)
- EFHC1 (EF-hand domain containing 1)
- LIN7C (lin-7 cell polarity scaffold C)
- ATF7IP (activating transcription factor 7 interacting protein)
- CNGA4 (cyclic nucleotide gated channel subunit alpha 4)

Weak evidence from PAR-CLIP, PMID 21572407 (9):
ZBTB4 PCYT1A TARBP2 CEP89 BCAS4 CGAS FYRD1 PREPL SLC35F5

Weak evidence from PAR-CLIP, PMID 22012620 (9):
ABCF1, ACOT9, SNRPD3, SLC5A2, DNAAF3, CLPP, PARVB, ZNF621, GPR26

Weak evidence from PAR-CLIP, PMID 22291592 (1):
- ZNF704 (zinc finger protein 704)

Weak evidence from PAR-CLIP, PMID 23446348 (11):
FGB, FKBP14, IFT38, LMOD3, MAT2A, NUDT3, SPRING1, SRSF10, ZNF347, ZNF551, ZNF8

Weak evidence from PAR-CLIP, PMID 23592263 (9):
- ABHD2 (abhydrolase domain containing 2, acylglycerol lipase)
- APEX1 (apurinic/apyrimidinic endodeoxyribonuclease 1)
- ATP6V1F (ATPase H+ transporting V1 subunit F)
- CABP4 (calcium binding protein 4)
- CCNF (cyclin F)
- CD3E (CD3 epsilon subunit of T-cell receptor complex)
- COL23A1 (collagen type XXIII alpha 1 chain)
- PRR14L (proline rich 14 like)
- TOR2A (torsin family 2 member A)

Weak evidence from PAR-CLIP, PMID 24398324 (1):
- PAGR1 (PAXIP1 associated glutamate rich protein 1)

Weak evidence from PAR-CLIP, PMID 26701625 (11):
MAP2K7, TOMM40L, R3HDM4, SLC7A5, GEM, SYNJ2BP, GRB2, GINS3, LRRC58, CRTAP, COL18A1

Weak evidence from PAR-CLIP, PMID 27292025 (5):
PMEPA1, TIRAP, UGGT2, WASF2, WDR91

microRNA: hsa-miR-3155b
